PGK1
Organism: Homo sapiens

Complexes listed under this subunit:
PGK1 x2 [PDB; PDB:3c3a, PDB:3c3c, PDB:3c3b, PDB:2y3i, PDB:3c39]
HT_DM_Cluster80: IMPA2, PGK1, PGK2, PGAM2, PGAM1, BTF3, LAP3, IMPA1, PGAM4 [Compleat; PMID 22036573]